Caption: Depiction of the renin–angiotensin–aldosterone System (RAAS) and classic metabolic pathway. Low systemic blood pressure (BP) will stimulate kidney renin release to promote angiotensin I (AngI) cleavage from liver-expressed angiotensinogen. This is followed by converting AngI to angiotensin II (AngII) via angiotensin-converting enzyme (ACE). AngII then acts to increase BP via the angiotensin II type 1 receptor through direct vasoconstrictive actions and secondary signaling increasing vasopressin and aldosterone release. The production of AngII then inhibits further renin release through negative biofeedback (shown as a dotted line)
Paper: Angiotensin II as a Vasopressor for Perioperative Hypotension in Solid Organ Transplant. Scott T. Benken, et al. Biomedicines. 2024 Aug;12(8). PMC11351893, F1
Pathway figure: Depiction of the renin–angiotensin–aldosterone System (RAAS) and classic metabolic pathway
